Pathway figure: Metabolomic response of Perilla frutescens leaves, an edible-medicinal herb, to acclimatize magnesium oversupply
Paper: Metabolomic response of Perilla frutescens leaves, an edible-medicinal herb, to acclimatize magnesium oversupply. Ha In Mun, et al. PLoS One. 2020;15(7):e0236813. PMC7390343, Fig 4

Caption: The red and blue letters represent an increase and decrease in the levels of the metabolites in the M10 group compared to the control, respectively. Data are the mean values of the control, M7.5, and M10 groups, with the error bars indicating standard deviation. The metabolic pathway was modified from the KEGG database (http://www.genome.jp/kegg/). The asterisks indicate significantly different metabolites (VIP >0.7, p-value <0.05). M7.5, magnesium supply at 7.5 times the control; M10, magnesium supply at 10 times the control.
